Anti-fibrosis and fibrogenesis mechanisms of NO/NOS system
Elucidating the Molecular Pathways and Therapeutic Interventions of Gaseous Mediators in the Context of Fibrosis. Aohan Li, et al. Antioxidants (Basel). 2024 May;13(5). PMC11117599, F1

The anti-fibrosis and fibrogenesis mechanisms of NO/NOS system. Nitric oxide (NO) has demonstrated its ability to reduce reactive oxygen species (ROS) levels by forming peroxynitrite, thereby inhibiting the activation of the ERK signaling pathway and subsequently suppressing the expression of genes associated with fibrosis and inflammation. Additionally, NO can downregulate the activity of transforming growth factor-beta (TGF-β), thus attenuating its downstream signaling pathways. Within the nitric oxide synthase (NOS) system, inducible NOS (iNOS), which produces high levels of NO, is associated with pro-inflammatory effects, whereas endothelial NOS (eNOS), which generates lower levels of NO, exhibits anti-inflammatory properties

Text mining of the figure suggests these Homo sapiens genes: SMAD3, SMAD2, SMAD4
